Complex: COG tethering complex
Organism: Drosophila melanogaster
Complex Portal accession: CPX-2794
Also called: Conserved oligomeric complex

Peripheral membrane oligomeric protein complex which acts as a retrograde vesicle tethering factor in intra-Golgi protein trafficking, bringing cargo vesicles in close proximity to their target compartment. May play a role in protein glycosylation by directly or indirectly effecting transport, retention, or retrieval to appropriate cisternae of resident Golgi glycosylation enzymes. Plays a role in cleavage furrow ingression in dividing spermatocytes and cell elongation in differentiating spermatids and formation and/or stability of the Golgi‐based spermatid acroblast.

Gene Ontology: Golgi transport complex (GO:0017119); retrograde transport, vesicle recycling within Golgi (GO:0000301); spermatid nucleus elongation (GO:0007290); extrinsic component of Golgi membrane (GO:0090498); Golgi organization (GO:0007030)

Components:
1. Cog4 (Conserved oligomeric Golgi complex subunit 4, UniProt Q95TN4)
2. Cog3 (Conserved oligomeric Golgi complex subunit 3, UniProt Q961G1)
3. Cog6 (Conserved oligomeric Golgi complex subunit 6, UniProt Q9V564)
4. Cog7 (Conserved oligomeric Golgi complex subunit 7, UniProt Q9VAD6)
5. Cog2 (Conserved oligomeric Golgi complex subunit 2, UniProt Q9VF78)
6. Cog1 (Conserved oligomeric Golgi complex subunit 1, UniProt Q9VGC3)
7. fws (Conserved oligomeric Golgi complex subunit 5, UniProt Q9VJD3)
8. Cog8 (Conserved oligomeric Golgi complex subunit 8, UniProt Q9VKH0)

Evidence: biological system reconstruction evidence based on inference from background scientific knowledge used in manual assertion (ECO:0005547)
References: PMID 18353293, PMID 31381138, PMID 22946051